Possible Homo sapiens genes, matched automatically to the figure's text: FAS, BID, BAX, CASP9, CASP3, APAF1, FADD

Caption: This figure shows the two distinct but ultimately converging apoptosis signaling pathways in mammals. One is activated by so-called ‘death receptors’, members of the tumor necrosis factor receptor (TNF-R) family with an intra-cellular ‘death domain’ and requires FADD-mediated activation of caspase-8 (shown on the right). Auto-processing of caspase-8 results in a hetero-tetrameric form of the protein that is able to activate the zymogens of ‘effector’ caspases, caspase-3 and caspase-7, eventually leading to cleavage of vital proteins within the cell, such as PARP or lamins, or activation of the DNAse CAD (caspase-activated DNAse) by cleavage of its inhibitor, ICAD (inhibitor of CAD). It is possible that caspase-8 may also proteolyze to a certain extent some of the classical substrates of effector caspases. The ‘BCL-2-regulated’ pathway (shown on the left) is arbitrated by the complex interplay between pro- and anti-apoptotic members of the BCL-2 protein family and involves mitochondrial outer membrane permeabilization (MOMP). MOMP results in release of cytochrome C from the inter-membrane space of the mitochondria into the cytosol to initiate apoptosome formation resulting in APAF-1-mediated activation of the ‘initiator’ caspase, caspase-9, further leading to proteolytic activation of the downstream ‘effector’ caspases, caspase-3 and caspase-7. Abbreviations: BH3-only: BCL-2 homology domain 3 only protein; MOMP: mitochondrial outer membrane permeabilization; Cyt. C: cytochrome C. ICAD: Inhibitor of caspase activated DNAse (CAD); PARP: Poly (ADP-ribose) polymerase.
Paper: The many roles of FAS receptor signaling in the immune system. Andreas Strasser, et al. Immunity. ;30(2):180-192. PMC2956119, Figure 1
Pathway figure: This figure shows the two distinct but ultimately converging apoptosis signaling pathways in mammals
